Relations of Homo sapiens OLIG2 in Comparative Toxicogenomics Database, through Pathway Commons
Pathway Commons computed the links between genes from records about chemicals. Many just mean that two genes share a chemical or a treatment in the cited papers.

OLIG2 has its expression controlled by BMP4 [PMID 34480604]; EGF [PMID 34480604]; FGF1 [PMID 34480604]; FGF2 [PMID 34480604]; HGF [PMID 34480604]; INHBA [PMID 34480604]; WNT3A [PMID 34480604].
OLIG2 has its state changed by ABCC1 [PMID 12018890, 23052202, 26598702]; AQP9 [PMID 15336539, 16968895, 19100828, 23563754, 25953102, 26598702]; CSF3 [PMID 22940758, 26598702]; SLC2A1 [PMID 17064664, 26598702].
OLIG2 is affected by (S)-colchicine [PMID 34748853]; 17beta-estradiol [PMID 34748853]; 4,4'-sulfonyldiphenol [PMID 30951980, 34748853]; 5-aza-2'-deoxycytidine [PMID 23300844]; Arsenic Trioxide [PMID 26598702]; CHIR 99021 [PMID 34480604]; Glyphosate [PMID 34748853]; L-ascorbic acid [PMID 34480604]; L-ascorbic acid 2-phosphate [PMID 34480604]; N(alpha)-methyl-L-tryptophan [PMID 31054353]; Resveratrol [PMID 23557933]; XAV939 [PMID 34480604]; aflatoxin B1 [PMID 34748853]; arsenite(3-) [PMID 23974009]; benzo[a]pyrene [PMID 27901495]; bisphenol A [PMID 25181051, 30951980, 32156529, 34748853]; carbamazepine [PMID 25979313]; casticin [PMID 27862857]; cisplatin [PMID 23300844]; fenvalerate [PMID 34748853]; fumonisin B1 [PMID 34748853]; hydroxyurea [PMID 34748853]; lead(0) [PMID 32458983]; methylmercury chloride [PMID 22555245]; ochratoxin A [PMID 34748853].
OLIG2 is affected by ozone [PMID 35430440]; rotenone [PMID 33512557]; sulfadiazine [PMID 34748853]; trichostatin A [PMID 24935251]; valproic acid [PMID 25979313, 28001369]; vorinostat [PMID 27188386].